Organism: Clostridium botulinum (strain Eklund 17B / Type B)

Member: Phosphate acyltransferase, gene plsX (CLL_A1238), UniProt B2TJ20, EC 2.3.1.274
  a fatty acyl-[ACP] + phosphate = an acyl phosphate + holo-[ACP] [RHEA:42292]
  Location: Cytoplasm
  Evidence for the pathway: by sequence model

Pathway: phospholipid metabolism (lipid metabolism) in Clostridium botulinum (strain Eklund 17B / Type B).
